Thioglycolates
Homo sapiens, Comparative Toxicogenomics Database, MeSH D013864

Thioglycolates results in increased expression of protein:
- ANXA2 (PMID 14504107)
